Niacinamide (part 2 of 2)
Mus musculus, Comparative Toxicogenomics Database, MeSH D009536

- Metformin inhibits the reaction [[Streptozocin co-treated with Niacinamide] results in increased phosphorylation of RELA protein] (PMID 37120126)
- Niacinamide inhibits the reaction [Resveratrol results in decreased expression of RELA protein modified form] (PMID 23735732)
- Niacinamide promotes the reaction [TNF protein results in increased acetylation of RELA protein] (PMID 22717288)
- [Streptozocin co-treated with Niacinamide] results in increased phosphorylation of RELA protein (PMID 37120126)
- Resveratrol inhibits the reaction [Niacinamide results in decreased expression of RUNX2 protein] (PMID 22539994)
- Niacinamide inhibits the reaction [[SIRT1 protein binds to UCP2 promoter] which results in decreased expression of UCP2 mRNA] (PMID 16366736)
- [Niacinamide results in decreased activity of SIRT1 protein] which results in decreased susceptibility to Resveratrol (PMID 23735732)
- SLCO1A4 protein affects the abundance of Niacinamide (PMID 21561886)
- 2,5-dihydroxybenzoic acid inhibits the reaction [[Streptozocin co-treated with Niacinamide] results in decreased activity of SOD1 protein] (PMID 37120126)
- Metformin inhibits the reaction [[Streptozocin co-treated with Niacinamide] results in decreased activity of SOD1 protein] (PMID 37120126)
- [Streptozocin co-treated with Niacinamide] results in decreased activity of SOD1 protein (PMID 37120126)
- Niacinamide inhibits the reaction [Sirolimus results in decreased expression of SQSTM1 protein] (PMID 24238063)
- 2,5-dihydroxybenzoic acid inhibits the reaction [[Streptozocin co-treated with Niacinamide] results in increased expression of TGFB1 mRNA] (PMID 37120126)
- 2,5-dihydroxybenzoic acid inhibits the reaction [[Streptozocin co-treated with Niacinamide] results in increased expression of TGFB1 protein] (PMID 37120126)
- Metformin inhibits the reaction [[Streptozocin co-treated with Niacinamide] results in increased expression of TGFB1 mRNA] (PMID 37120126)
- Metformin inhibits the reaction [[Streptozocin co-treated with Niacinamide] results in increased expression of TGFB1 protein] (PMID 37120126)
- [Streptozocin co-treated with Niacinamide] results in increased expression of TGFB1 mRNA (PMID 37120126)
- [Streptozocin co-treated with Niacinamide] results in increased expression of TGFB1 protein (PMID 37120126)
- 2,5-dihydroxybenzoic acid inhibits the reaction [[Streptozocin co-treated with Niacinamide] results in increased expression of TNF mRNA] (PMID 37120126)
- 2,5-dihydroxybenzoic acid inhibits the reaction [[Streptozocin co-treated with Niacinamide] results in increased expression of TNF protein] (PMID 37120126)
- Metformin inhibits the reaction [[Streptozocin co-treated with Niacinamide] results in increased expression of TNF mRNA] (PMID 37120126)
- Metformin inhibits the reaction [[Streptozocin co-treated with Niacinamide] results in increased expression of TNF protein] (PMID 37120126)
- [Streptozocin co-treated with Niacinamide] results in increased expression of TNF mRNA (PMID 37120126)
- [Streptozocin co-treated with Niacinamide] results in increased expression of TNF protein (PMID 37120126)
- [Butyric Acid co-treated with Niacinamide co-treated with Glucaric Acid] inhibits the reaction [9,10-Dimethyl-1,2-benzanthracene results in increased expression of TRP53 mRNA alternative form] (PMID 25478867)
- [Butyric Acid co-treated with Niacinamide co-treated with Glucaric Acid] inhibits the reaction [9,10-Dimethyl-1,2-benzanthracene results in increased expression of TRP53 protein] (PMID 25478867)
- Niacinamide inhibits the reaction [9,10-Dimethyl-1,2-benzanthracene results in increased expression of TRP53 mRNA alternative form] (PMID 25478867)
- Niacinamide inhibits the reaction [9,10-Dimethyl-1,2-benzanthracene results in increased expression of TRP53 protein] (PMID 25478867)

Effects on cell and tissue processes:
- [Niacinamide co-treated with trichostatin A] inhibits the reaction [Lithocholic Acid results in decreased acetyl-CoA carboxylase activity], in Embryo, Mammalian, Fibroblasts (PMID 39695235)
- [[EGF protein co-treated with Oncostatin M co-treated with Dexamethasone co-treated with Niacinamide co-treated with Ascorbic Acid] affects the reaction [[HGF protein co-treated with Dimethyl Sulfoxide co-treated with Butyric Acid] results in increased hepatocyte differentiation]] affects the reaction [Arsanilic Acid affects alkaline phosphatase activity], in Embryonic Stem Cells (PMID 23108452)
- [[EGF protein co-treated with Oncostatin M co-treated with Dexamethasone co-treated with Niacinamide co-treated with Ascorbic Acid] affects the reaction [[HGF protein co-treated with Dimethyl Sulfoxide co-treated with Butyric Acid] results in increased hepatocyte differentiation]] affects the reaction [Carbon Tetrachloride affects alkaline phosphatase activity], in Embryonic Stem Cells (PMID 23108452)
- [[EGF protein co-treated with Oncostatin M co-treated with Dexamethasone co-treated with Niacinamide co-treated with Ascorbic Acid] affects the reaction [[HGF protein co-treated with Dimethyl Sulfoxide co-treated with Butyric Acid] results in increased hepatocyte differentiation]] affects the reaction [Fluorouracil affects alkaline phosphatase activity], in Embryonic Stem Cells (PMID 23108452)
- [Niacinamide co-treated with trichostatin A] inhibits the reaction [Lithocholic Acid results in increased AMP-activated protein kinase activity], in Embryo, Mammalian, Fibroblasts (PMID 39695235)
- Niacinamide promotes the reaction [Antimycin A results in increased apoptotic process], in Myoblasts, Cell Line (PMID 24040102)
- Niacinamide promotes the reaction [Hydrogen Peroxide results in increased apoptotic process], in Myoblasts, Cell Line (PMID 24040102)
- Niacinamide promotes the reaction [Sirolimus results in increased autolysosome], in Kidney, Podocytes, Cells, Cultured (PMID 24238063)
- Niacinamide results in increased autolysosome, in Kidney, Podocytes, Cells, Cultured (PMID 24238063)
- Niacinamide inhibits the reaction [Resveratrol inhibits the reaction [[Hydrogen Peroxide co-treated with Staurosporine] results in decreased cell population proliferation]], in Neurons, Cell Line (PMID 23293585)
- 2,5-dihydroxybenzoic acid inhibits the reaction [[Streptozocin co-treated with Niacinamide] results in decreased cell redox homeostasis], in Kidney (PMID 37120126)
- Metformin inhibits the reaction [[Streptozocin co-treated with Niacinamide] results in decreased cell redox homeostasis], in Kidney (PMID 37120126)
- [Streptozocin co-treated with Niacinamide] results in decreased cell redox homeostasis, in Kidney (PMID 37120126)
- Niacinamide inhibits the reaction [[Acetaminophen affects glutathione metabolic process] which results in decreased abundance of Glutathione], in Liver (PMID 33949241)
- Carbon Tetrachloride inhibits the reaction [[[EGF protein co-treated with Oncostatin M co-treated with Dexamethasone co-treated with Niacinamide co-treated with Ascorbic Acid] affects the reaction [[HGF protein co-treated with Dimethyl Sulfoxide co-treated with Butyric Acid] results in increased hepatocyte differentiation]] which results in increased expression of GATA4 protein], in Embryonic Stem Cells (PMID 23108452)
- Carbon Tetrachloride inhibits the reaction [[[EGF protein co-treated with Oncostatin M co-treated with Dexamethasone co-treated with Niacinamide co-treated with Ascorbic Acid] affects the reaction [[HGF protein co-treated with Dimethyl Sulfoxide co-treated with Butyric Acid] results in increased hepatocyte differentiation]] which results in increased expression of KRT18 protein], in Embryonic Stem Cells (PMID 23108452)
- [EGF protein co-treated with Oncostatin M co-treated with Dexamethasone co-treated with Niacinamide co-treated with Ascorbic Acid] affects the reaction [[HGF protein co-treated with Dimethyl Sulfoxide co-treated with Butyric Acid] results in increased hepatocyte differentiation], in Embryonic Stem Cells (PMID 23108452)
- [[EGF protein co-treated with Oncostatin M co-treated with Dexamethasone co-treated with Niacinamide co-treated with Ascorbic Acid] affects the reaction [[HGF protein co-treated with Dimethyl Sulfoxide co-treated with Butyric Acid] results in increased hepatocyte differentiation]] affects the reaction [Arsanilic Acid affects lactate dehydrogenase activity], in Embryonic Stem Cells (PMID 23108452)
- [[EGF protein co-treated with Oncostatin M co-treated with Dexamethasone co-treated with Niacinamide co-treated with Ascorbic Acid] affects the reaction [[HGF protein co-treated with Dimethyl Sulfoxide co-treated with Butyric Acid] results in increased hepatocyte differentiation]] affects the reaction [Arsanilic Acid affects L-aspartate:2-oxoglutarate aminotransferase activity], in Embryonic Stem Cells (PMID 23108452)
- [[EGF protein co-treated with Oncostatin M co-treated with Dexamethasone co-treated with Niacinamide co-treated with Ascorbic Acid] affects the reaction [[HGF protein co-treated with Dimethyl Sulfoxide co-treated with Butyric Acid] results in increased hepatocyte differentiation]] affects the reaction [Carbon Tetrachloride affects lactate dehydrogenase activity], in Embryonic Stem Cells (PMID 23108452)
- [[EGF protein co-treated with Oncostatin M co-treated with Dexamethasone co-treated with Niacinamide co-treated with Ascorbic Acid] affects the reaction [[HGF protein co-treated with Dimethyl Sulfoxide co-treated with Butyric Acid] results in increased hepatocyte differentiation]] affects the reaction [Carbon Tetrachloride affects L-aspartate:2-oxoglutarate aminotransferase activity], in Embryonic Stem Cells (PMID 23108452)
- [[EGF protein co-treated with Oncostatin M co-treated with Dexamethasone co-treated with Niacinamide co-treated with Ascorbic Acid] affects the reaction [[HGF protein co-treated with Dimethyl Sulfoxide co-treated with Butyric Acid] results in increased hepatocyte differentiation]] affects the reaction [Fluorouracil affects L-aspartate:2-oxoglutarate aminotransferase activity], in Embryonic Stem Cells (PMID 23108452)
- [[EGF protein co-treated with Oncostatin M co-treated with Dexamethasone co-treated with Niacinamide co-treated with Ascorbic Acid] affects the reaction [[HGF protein co-treated with Dimethyl Sulfoxide co-treated with Butyric Acid] results in increased hepatocyte differentiation]] which results in increased expression of GATA4 protein, in Embryonic Stem Cells (PMID 23108452)
- [[EGF protein co-treated with Oncostatin M co-treated with Dexamethasone co-treated with Niacinamide co-treated with Ascorbic Acid] affects the reaction [[HGF protein co-treated with Dimethyl Sulfoxide co-treated with Butyric Acid] results in increased hepatocyte differentiation]] which results in increased expression of KRT18 protein, in Embryonic Stem Cells (PMID 23108452)
- [[EGF protein co-treated with Oncostatin M co-treated with Dexamethasone co-treated with Niacinamide co-treated with Ascorbic Acid] affects the reaction [[HGF protein co-treated with Dimethyl Sulfoxide co-treated with Butyric Acid] results in increased hepatocyte differentiation]] which results in increased secretion of ALB protein, in Embryonic Stem Cells (PMID 23108452)
- Fluorouracil inhibits the reaction [[[EGF protein co-treated with Oncostatin M co-treated with Dexamethasone co-treated with Niacinamide co-treated with Ascorbic Acid] affects the reaction [[HGF protein co-treated with Dimethyl Sulfoxide co-treated with Butyric Acid] results in increased hepatocyte differentiation]] which results in increased expression of GATA4 protein], in Embryonic Stem Cells (PMID 23108452)
- Fluorouracil inhibits the reaction [[[EGF protein co-treated with Oncostatin M co-treated with Dexamethasone co-treated with Niacinamide co-treated with Ascorbic Acid] affects the reaction [[HGF protein co-treated with Dimethyl Sulfoxide co-treated with Butyric Acid] results in increased hepatocyte differentiation]] which results in increased expression of KRT18 protein], in Embryonic Stem Cells (PMID 23108452)
- [bisphenol F affects heterocycle metabolic process] which results in increased abundance of Niacinamide, in Liver (PMID 38685157)
- Niacinamide results in decreased macroautophagy, in Kidney, Podocytes, Cells, Cultured (PMID 24238063)
- [2-chloroethyl ethyl sulfide affects metabolic process] which results in increased abundance of Niacinamide, in Plasma (PMID 34534560)
- Niacinamide inhibits the reaction [[Acetaminophen affects NAD metabolic process] which results in decreased abundance of NAD], in Liver (PMID 33949241)
- Niacinamide inhibits the reaction [Acetaminophen results in increased necrotic cell death], in Liver (PMID 33949241)
- [Doxorubicin affects nicotinamide metabolic process] which results in increased abundance of Niacinamide, in Heart (PMID 36100043)
- [[Glucose co-treated with imeglimin] affects nicotinamide metabolic process] which results in increased abundance of Niacinamide, in Islets of Langerhans (PMID 40638403)
- Niacinamide inhibits the reaction [Sirolimus results in increased positive regulation of autophagy], in Kidney, Podocytes, Cells, Cultured (PMID 24238063)
- [Butyric Acid co-treated with Niacinamide co-treated with Glucaric Acid] inhibits the reaction [9,10-Dimethyl-1,2-benzanthracene results in decreased positive regulation of intrinsic apoptotic signaling pathway], in Skin (PMID 25478867)
- Niacinamide inhibits the reaction [9,10-Dimethyl-1,2-benzanthracene results in decreased positive regulation of intrinsic apoptotic signaling pathway], in Skin (PMID 25478867)
- 2,5-dihydroxybenzoic acid inhibits the reaction [[Streptozocin co-treated with Niacinamide] results in increased positive regulation of lipid catabolic process], in Kidney (PMID 37120126)
- Metformin inhibits the reaction [[Streptozocin co-treated with Niacinamide] results in increased positive regulation of lipid catabolic process], in Kidney (PMID 37120126)
- [Streptozocin co-treated with Niacinamide] results in increased positive regulation of lipid catabolic process, in Kidney (PMID 37120126)
- Niacinamide results in decreased expression of [SIRT1 protein results in increased positive regulation of protein serine/threonine kinase activity], in Myoblasts, Cardiac, Cell Line (PMID 24535859)
- [Butyric Acid co-treated with Niacinamide co-treated with Glucaric Acid] inhibits the reaction [9,10-Dimethyl-1,2-benzanthracene results in decreased positive regulation of release of cytochrome c from mitochondria], in Skin (PMID 25478867)
- Niacinamide inhibits the reaction [9,10-Dimethyl-1,2-benzanthracene results in decreased positive regulation of release of cytochrome c from mitochondria], in Skin (PMID 25478867)
- Niacinamide promotes the reaction [Antimycin A results in increased reactive oxygen species metabolic process], in Myoblasts, Cell Line (PMID 24040102)
- Niacinamide promotes the reaction [Hydrogen Peroxide results in increased reactive oxygen species metabolic process], in Myoblasts, Cell Line (PMID 24040102)
- [aristolochic acid I affects regulation of primary metabolic process] which affects the abundance of Niacinamide, in Testis (PMID 31009690)
- Niacinamide results in decreased viral RNA genome replication, in Fibroblasts, Cell Line, Transformed (PMID 33051211)
